# GalR regulon

Organism: Vibrio vulnificus CMCP6
Source: RegPrecise 3
Regulator type: Transcription factor
Regulation mode: repressor
Size: 11 genes in 6 operons
Method: comparative genomics reconstruction; positions are relative to the first gene's start codon

Regulated operons:
- galR. Site: AAAAGATAACGTTTACACTA at -139 (score 5.6). Genes: galR (VV1_1775): Transcriptional regulator for galactose and lactose utilization, LacI family.
- lacP-VV21328-lacZ. Site: TCATGAAAACGTTTCCATAG at -96 (score 5.2). Genes: lacP (VV21329): predicted lactoporin; VV21328: lactose operon periplasmic protein; lacZ (VV2_1327): Beta-galactosidase (EC 3.2.1.23).
- mglB-mglA-mglC. Site: AAGGGTAAACGTTTTCACCA at -90 (score 5.3). Genes: mglB (VV21326): Galactose/methyl galactoside ABC transport system, D-galactose-binding periplasmic protein MglB (TC 3.A.1.2.3); mglA (VV21325): Galactose/methyl galactoside ABC transport system, ATP-binding protein MglA (EC 3.6.3.17); mglC (VV21324): Galactose/methyl galactoside ABC transport system, permease protein MglC (TC 3.A.1.2.3).
- galW. Site: GTCTGTAAACGTTTCCATAA at -148 (score 5.2). Genes: galW (VV21332): Predicted Na+/alpha-galactoside symporter.
- VV21682. Site: AAATGCAATCGATTACACAT at -119 (score 4.8). Genes: VV21682: Chitinase, putative.
- galE-galT. Site: TAGTGAAAACGTTTACACTT at -125 (score 6.4). Genes: galE (VV1_1770): UDP-glucose 4-epimerase (EC 5.1.3.2); galT (VV1_1771): Galactose-1-phosphate uridylyltransferase (EC 2.7.7.12).

Biological process: Galactose utilization
Effector: Galactose
Regulator family: LacI
Regulator locus tag: VV1_1775, VV21323
Regulog: GalR - Vibrionales
